Ortholog: NADH dehydrogenase (ubiquinone) 1 alpha subcomplex subunit 4
KEGG ortholog K03948
Symbol: NDUFA4

[Pathways]
Oxidative phosphorylation (map00190)
Metabolic pathways (map01100)
Thermogenesis (map04714)
Retrograde endocannabinoid signaling (map04723)
Non-alcoholic fatty liver disease (map04932)
Alzheimer disease (map05010)
Parkinson disease (map05012)
Amyotrophic lateral sclerosis (map05014)
Huntington disease (map05016)
Prion disease (map05020)
Pathways of neurodegeneration - multiple diseases (map05022)
Chemical carcinogenesis - reactive oxygen species (map05208)
Diabetic cardiomyopathy (map05415)

[Modules]
NADH dehydrogenase (ubiquinone) 1 alpha subcomplex (M00146)

[Diseases]
Cytochrome c oxidase (COX) deficiency (H01368)

[Genes in model organisms]
Homo sapiens (human): 107984365, COXFA4, COXFA4L2
Mus musculus (house mouse): Coxfa4, Coxfa4l2
Drosophila melanogaster (fruit fly): ND-MLRQ
Rattus norvegicus (rat): Coxfa4l2, Coxfa4
Danio rerio (zebrafish): ndufa4l2a, coxfa4l2, coxfa4b, coxfa4a

[Cross-references]
TC: 3.D.1.6

[References]
Kim JW et al. Cloning of the human cDNA sequence encoding the NADH:ubiquinone oxidoreductase MLRQ subunit. Biochem Mol Biol Int 43:669-75 (1997) PMID:9352085
